pyrimidine oxygenase (Putative monooxygenase rutA, rutA, UniProt P75898)

Organism: Escherichia coli K-12
EC: 1.14.99.46

Function:
Involved in oxidoreductase activity, acting on paired donors, with incorporation or reduction of molecular oxygen. Part of the rut operon, which is required for the utilization of pyrimidines as sole nitrogen source.

Reactions catalysed:
Uracil + FMNH2 + Oxygen => Peroxyaminoacrylate + Flavin Mononucleotide + Hydrogen Ion